Skint2 (MGI:MGI:3649629)
GO-CAM causal activity model. Organism: Mus musculus.

Annotated activities:
- Skint2 has T cell receptor binding [PMID 17339463]
- Skint2 acts causally upstream of or within negative regulation of T cell activation [PMID 17339463]
- Skint2 has signaling receptor binding; input macrophage [PMID 17339463]
Other statements:
- Skint2 (located in plasma membrane) [PMID 17339463]